Organism: Saccharomyces cerevisiae S288C
Source: Gene Ontology annotations (SGD)

Regulated targets (1):
- YPT7 (S000004460), Rab family GTPase YPT7: target of GTPase activator activity, direct assay, PMID 38536036

Protein: GYP7
Regulator gene: S000002393, GTPase-activating protein GYP7
